Organism: Homo sapiens
Modification: phosphorylation

Substrates and sites (the sources may list a subunit or partner of the modifying enzyme):
1. MAP3K5: Thr838 [REACH, SIGNOR; PMID 17210579, 22286106]
2. [this protein]: Thr806 [HPRD, KEA, PhosphoSite, SIGNOR; PMID 17210579]
3. MAPK14: Thr180 [HPRD, PhosphoSite, SIGNOR, phosphoELM; PMID 8622669]; Tyr182 [HPRD, PhosphoSite, SIGNOR, phosphoELM; PMID 8622669]
4. MAPK8: Thr183 [HPRD, PhosphoSite, phosphoELM]; Tyr185 [HPRD, PhosphoSite, phosphoELM]

Enzyme: MAP3K6
Protein name: Mitogen-activated protein kinase kinase kinase 6